Organism: Homo sapiens

Regulation collected from pathway and interaction resources:
- MAPKAPK2 (MAP kinase-activated protein kinase 2) activates [this gene product] [HPRD, HPRD-phos, KEGG, PhosphoPoint, PhosphoSite, SIGNOR, Wang, dbPTM, iPTMnet, phosphoELM; PMID 19413330, 20058876, 20166139, 8995217, 17481585, 19367720]
- BMPR2 (Bone morphogenetic protein receptor type-2) acts on [this gene product] [HPRD, PhosphoPoint; PMID 15188402]
- Signalling regulators without a cited paper, each activates [this gene product]: MAPK11, MAPK14 [Wang]
- SP1 (Transcription factor Sp1) induces transcription of [this gene product] [TRRUST, DoRothEA confidence D; PMID 9257843]
- SPI1 (Transcription factor PU.1) induces transcription of [this gene product] [ARACNe-GTEx, DoRothEA-A, ENCODE-proximal, HOCOMOCO, HTRI, HTRIdb, RegNetwork, TRED, DoRothEA confidence A; PMID 9257843]
- hsa-miR-196a-5p targets the mRNA of [this gene product] [miRTarBase; PMID 24681820]
- Phosphorylation at Ser142 by MAPKAPK2 [KEA; PMID 8995217]
- Phosphorylation at Ser190 by MAPKAPK2 [HPRD, KEA; PMID 19413330, 20058876, 20166139, 8995217]
- Phosphorylation at Ser204 by MAPKAPK2 [HPRD, KEA, SIGNOR, phosphoELM; PMID 8995217]
- Phosphorylation at Ser252 by MAPKAPK2 [HPRD, KEA, PhosphoSite, SIGNOR, dbPTM, phosphoELM; PMID 19413330, 20058876, 20166139, 8995217, 17481585, 19367720]
- Phosphorylation at Ser332 by MAPKAPK2 [HPRD, PhosphoSite, phosphoELM]
- Phosphorylation at Ser380 by MAPKAPK2 [HPRD, PhosphoSite, phosphoELM]

Intercellular roles and location: intracellular, plasma membrane

Target: LSP1
Identifier: P33241
Protein name: Lymphocyte-specific protein 1